Phenolphthiodiolone (cpd36311) in ModelSEED biochemistry

formula C30H51O4R2, charge 0; SMILES *CC(=O)[C@@H](C)CCCC[C@@H](O)C[C@H](O)CCCCCCCCCCCCC*c1ccc(O)cc1

Synonyms: a phenolphthiodiolone

MetaCyc Phenolphthiodiolone

Formed in:
- NADP + Phenolphthiotriol <=> NADPH + H+ + Phenolphthiodiolone (rxn47540)
Consumed in:
- NADP + Phenolphthiodiolone <=> NADPH + H+ + Phenolphthiodiolenone (rxn41765)